Organism: Homo sapiens

Complexes listed under this subunit:
1. [this subunit] x2, KLHDC2 x2 [PDB; PDB:6do4]

Subunit: SELENOS